Tricarboxylic acid cycle in Mycolicibacterium gilvum (strain PYR-GCK) (Mycobacterium gilvum (strain PYR-GCK))

Class: Carbohydrate metabolism

Sub-pathway: oxaloacetate from (S)-malate (quinone route)
Step 1 of 1: Probable malate:quinone oxidoreductase, gene mqo (Mflv_4052), UniProt A4TCE3, EC 1.1.5.4
  (S)-malate + a quinone = a quinol + oxaloacetate [RHEA:46012]
  Cofactors: FAD
  Evidence for the pathway: by sequence model

Sub-pathway: succinate from succinyl-CoA (ligase route)
Step 1 of 1: Succinate--CoA ligase [ADP-forming] subunit beta, gene sucC (Mflv_1865), UniProt A4T6V7, EC 6.2.1.5
  succinyl-CoA + ADP + phosphate => succinate + ATP + CoA [RHEA:17661]
  succinyl-CoA + GDP + phosphate => GTP + succinate + CoA [RHEA:22120]
  Cofactors: Mg(2+)
  Function: Succinyl-CoA synthetase functions in the citric acid cycle (TCA), coupling the hydrolysis of succinyl-CoA to the synthesis of either ATP or GTP and thus represents the only step of substrate-level phosphorylation in the TCA. The beta subunit provides nucleotide specificity of the enzyme and binds the substrate succinate, while the binding sites for coenzyme A and phosphate are found in the alpha subunit.
  Evidence for the pathway: by sequence model
